Reaction: NADH + H+ + m-Nitrobenzaldehyde <-> NAD+ + m-Nitrobenzyl alcohol (SABIO-RK)
MetaNetX Reaction: MNXR133418

Candida tenuis: aldehyde reductase (EC 1.1.1.21).
  H+ + m-Nitrobenzaldehyde + NADH => m-Nitrobenzyl alcohol + NAD+; rate law Michaelis-Menten; recombinant; pH 7, 25 °C; concentration(NADH) 0.0002 M, concentration(m-Nitrobenzaldehyde) 0.00024 to 0.006 M, Km(m-Nitrobenzaldehyde) 0.0012 ± 0.0001 M, concentration(unknown compound) 2e-08 M, kcat 15.1 ± 1.1 s^-1, kcat/Km(m-Nitrobenzaldehyde) 1.216e+04 M^-1 s^-1
Candida tenuis: aldehyde reductase (EC 1.1.1.21), XYL1 (O74237). Source: Catalytic reaction profile for NADH-dependent reduction of aromatic aldehydes by xylose reductase from Candida tenuis (PMID 12003638).
  NADH + H+ + m-Nitrobenzaldehyde => NAD+ + m-Nitrobenzyl alcohol; concentration(m-Nitrobenzyl alcohol) 0.001 to 0.02 M, concentration(Enzyme) 2e-05 M, Keq 3.24e+11, concentration(NAD+) 0.001 to 0.003 M
Rattus norvegicus: alcohol dehydrogenase (EC 1.1.1.1), Adh1 (P06757). Source: Characterization of three isoenzymes of rat alcohol dehydrogenase. Tissue distribution and physical and enzymatic properties (PMID 3816781).
  NADH + m-Nitrobenzaldehyde => NAD+ + m-Nitrobenzyl alcohol; tissue stomach; rate law Michaelis-Menten; pH 7.5, 25 °C; concentration(NAD+) 0.004 M, kcat/Km(m-Nitrobenzaldehyde) 7e+05 M^-1 s^-1, kcat 980 s^-1, Km(m-Nitrobenzaldehyde) 0.0014 M
Rattus norvegicus: alcohol dehydrogenase (EC 1.1.1.1), Adh5 (P12711). Source: Characterization of three isoenzymes of rat alcohol dehydrogenase. Tissue distribution and physical and enzymatic properties (PMID 3816781).
  NADH + m-Nitrobenzaldehyde => m-Nitrobenzyl alcohol + NAD+; rate law Michaelis-Menten; pH 7.5, 25 °C; Km(m-Nitrobenzaldehyde) 6e-05 M, kcat/Km(m-Nitrobenzaldehyde) 7.167e+04 M^-1 s^-1, concentration(NAD+) 0.004 M, kcat 4.333 s^-1